Complex: Akap6-Ppp3cb-RATRYR2 complex
Organism: Rattus norvegicus
Source: CORUM 5.0

Subunits:
1. Akap6
2. Ppp3cb
3. RATRYR2